Possible Homo sapiens genes, matched automatically to the figure's text: NF1, PTEN, TSC2, TSC1, ULK1, ULK2, MTOR

Caption: The small inset at the top depicts the physiological regulation of mTOR signaling by a variety of intrinsic and extrinsic factors. Downstream of mTOR, several cellular processes are regulated, including protein synthesis, mitochondrial biogenesis and autophagy.A. Neurodevelopmental disease: The larger box depicts how loss of NF-1, TSC1/2, or PTEN, or environmental stimuli such as inflammation, epilepsy, or hypoxia may stimulate mTOR-dependent protein synthesis result in in a host of cellular, structural and physiological responses that culminate in clinical symptoms.B. Neurodegenerative disease: The larger box models how changes in these factors may result in dysregulation of mTOR-dependent cellular processes, most notably autophagy, mitochondrial function and protein synthesis. Dysfunctional autophagy has been widely associated with neurodegenerative disease.
Paper: The Neurology of mTOR. Jonathan O. Lipton, et al. Neuron. ;84(2):275-291. PMC4223653, F3
Pathway figure: Neurology of mTOR
